3-phosphoshikimate 1-carboxyvinyltransferase
EC 2.5.1.19
Class: Transferases > Transferring alkyl or aryl groups, other than methyl groups > Transferring alkyl or aryl groups, other than methyl groups (only sub-subclass identified to date)
Systematic name: phosphoenolpyruvate:3-phosphoshikimate 5-O-(1-carboxyvinyl)-transferase
Also called: 5-enolpyruvylshikimate-3-phosphate synthase; 3-enolpyruvylshikimate 5-phosphate synthase; 3-enolpyruvylshikimic acid-5-phosphate synthetase; 5'-enolpyruvylshikimate-3-phosphate synthase; 5-enolpyruvyl-3-phosphoshikimate synthase; 5-enolpyruvylshikimate-3-phosphate synthetase; 5-enolpyruvylshikimate-3-phosphoric acid synthase; enolpyruvylshikimate phosphate synthase; EPSP synthase

[Reaction]
phosphoenolpyruvate + 3-phosphoshikimate = phosphate + 5-O-(1-carboxyvinyl)-3-phosphoshikimate

[Reactions in KEGG]
Phosphoenolpyruvate + Shikimate 3-phosphate <=> Orthophosphate + 5-O-(1-Carboxyvinyl)-3-phosphoshikimate (R03460)

[Substrates]
phosphoenolpyruvate; 3-phosphoshikimate

[Products]
phosphate; 5-O-(1-carboxyvinyl)-3-phosphoshikimate

[Pathways]
Phenylalanine, tyrosine and tryptophan biosynthesis (map00400)
Metabolic pathways (map01100)
Biosynthesis of secondary metabolites (map01110)

[Orthologs]
pentafunctional AROM polypeptide (ARO1, K13830): budding yeast ARO1
3-phosphoshikimate 1-carboxyvinyltransferase (aroA, K00800): Arabidopsis AT1G48860, AT2G45300; E. coli aroA
cyclohexadieny/prephenate dehydrogenase / 3-phosphoshikimate 1-carboxyvinyltransferase (K24018)

[History]
EC 2.5.1.19 created 1976, modified 1983, modified 1989

[References]
Morell H et al. The enzymic synthesis of chorismic and prephenic acids from 3-enolpyruvylshikimic acid 5-phosphate. J Biol Chem 242:82-90 (1967) PMID:4289188
